Charcoal
Mus musculus, Comparative Toxicogenomics Database, MeSH D002606

Charcoal results in increased expression of mRNA:
- Prl2c2 (PMID 9006111)
